EC 3.5.5.6: bromoxynil nitrilase

Class: Hydrolases (EC 3.-.-.-) > Acting on carbon-nitrogen bonds, other than peptide bonds (EC 3.5.-.-) > In nitriles (EC 3.5.5.-)
Reaction catalysed:
- 3,5-dibromo-4-hydroxybenzonitrile + 2 H2O = 3,5-dibromo-4-hydroxybenzoate + NH4(+)
Rhea reactions: 3,5-dibromo-4-hydroxybenzonitrile + 2 H2O = 3,5-dibromo-4-hydroxybenzoate + NH4(+) (RHEA:22100)
Comments:
- Involved in the bacterial degradation of the herbicide bromoxynil.
- Highly specific.
